Organism: Salmonella typhimurium (strain LT2 / SGSC1412 / ATCC 700720)

Sub-pathway: spermidine from putrescine
Step 1 of 1: Polyamine aminopropyltransferase, gene speE (STM0166), UniProt Q8ZRS3, EC 2.5.1.16
  S-adenosyl 3-(methylsulfanyl)propylamine + putrescine = S-methyl-5'-thioadenosine + spermidine + H(+) [RHEA:12721]
  Location: Cytoplasm
  Function: Catalyzes the irreversible transfer of a propylamine group from the amino donor S-adenosylmethioninamine (decarboxy-AdoMet) to putrescine (1,4-diaminobutane) to yield spermidine.
  Evidence for the pathway: by sequence model

Pathway: spermidine biosynthesis (amine and polyamine biosynthesis) in Salmonella typhimurium (strain LT2 / SGSC1412 / ATCC 700720).
